Reaction: 2 FMNH2 + EDTA + 3 H(+) + 2 O2 = 2 FMN + ethylenediaminediacetate + 2 glyoxylate + 2 H2O
Mass and charge balanced.

The same reaction in each source database:
- KEGG: EDTA + 2 Reduced FMN + 2 Oxygen <=> Ethylenediamine-N,N'-diacetic acid + 2 Glyoxylate + 2 FMN + 2 H2O
- ModelSEED: 2 O2 + H+ + EDTA + 2 FMNH2 = 2 H2O + 2 Glyoxalate + 2 FMN + ethylenediamine-N,N'-diacetate

Names: ethylenediaminetetraacetate,FMNH2:O2 oxidoreductase (glyoxylate-forming); ethylenediaminetetraacetate monooxygenase
EC numbers: 1.14.14.33 (ethylenediaminetetraacetate monooxygenase)
Source identifiers: KEGG R11456, ModelSEED rxn45580
MetaNetX MNXR198750
